# Rhabdoid Tumor
Organism: Homo sapiens
Source: DisGeNet, disease

Members (3):
PGBD5, SMARCA4, SMARCB1